Reaction: pentadecanoate (MNXM12597) + H(+) (MNXM1) + CoA (MNXM727276) = pentadecanoyl-CoA (MNXM1370960) + H2O (WATER)
Mass and charge balanced.
Compounds:
- pentadecanoate (MNXM12597; chebi:78795), C15H29O2, charge -1, SMILES CCCCCCCCCCCCCCC(=O)[O-]
- H(+) (MNXM1; mnx:PROTON), H, charge 1, SMILES [H+]
- CoA (MNXM727276; chebi:57287), C21H32N7O16P3S, charge -4, SMILES CC(C)(COP(=O)([O-])OP(=O)([O-])OC[C@H]1O[C@@H](N2C=NC3=C2N=CN=C3N)[C@H](O)[C@@H]1OP(=O)([O-])[O-])[C@@H](O)C(=O)NCCC(=O)NCCS
- pentadecanoyl-CoA (MNXM1370960; chebi:74309), C36H60N7O17P3S, charge -4, SMILES CCCCCCCCCCCCCCC(=O)SCCNC(=O)CCNC(=O)[C@H](O)C(C)(C)COP(=O)([O-])OP(=O)([O-])OC[C@H]1O[C@@H](N2C=NC3=C2N=CN=C3N)[C@H](O)[C@@H]1OP(=O)([O-])[O-]
- H2O (WATER; mnx:WATER), H2O, charge 0, SMILES [H]O[H]

The same reaction in each source database:
- BiGG: Coenzyme A + H+ + Pentadecanoate  C150  C15H29O2 = H2O H2O + Pentadecanoyl Coenzyme A
- VMH: Water + pentadecanoyl Coenzyme A => h + Coenzyme A + pentadecanoate

Names: Palmitoyl Coenzyme A Hydrolase

Source identifiers: BiGG HMR_0214, VMH HMR_0214
MetaNetX MNXR158265
